Other SLC26 anion exchangers
Class: transporter

Members:
Prestin: SLC26A5 (solute carrier family 26 member 5)
Tat1: SLC26A8 (solute carrier family 26 member 8)
SLC26A10: SLC26A10P (solute carrier family 26 member 10, pseudogene)
KBAT: SLC26A11 (solute carrier family 26 member 11)